MNXR112733: reaction in the MetaNetX namespace

Reaction: GDP + G10843 = GDP-D-mannose + G10842
Not balanced or not checked.
Compounds:
- GDP (MNXM1103287; keggG:G10620)
- G10843 (MNXM9314; keggG:G10843)
- GDP-D-mannose (MNXM731352; keggG:G10614)
- G10842 (MNXM9337; keggG:G10842)
EC numbers: 2.4.1.-

The same reaction in each source database:
- KEGG R09302: GDP-D-mannose + G10842 <=> GDP + G10843
